RING finger protein family in health and disease
The RING finger protein family in health and disease. Chunmei Cai, et al. Signal Transduct Target Ther. 2022;7:300. PMC9424811, F4

RNF proteins orchestrate the cGAS-STING signaling pathway. Upon activation by dsDNA, cytosolic cGAS triggers STING activation and translocation through synthesizing cGAMP, consequently inducing IFN-I and inflammatory cytokines production. RNF proteins can target multiple steps in the DNA sensing signal pathway. Overview of the RNF proteins that positively (green arrows) or negatively (red T-shaped solid line) cGAS-STING signaling. P, phosphate; U, ubiquitin

Automatic matches of the figure's words to Homo sapiens gene names (unchecked): RNF111, RNF26, RNF115, CGAS, RNF185, RNF5, IRF3, TBK1, RNF128, RNF138, RNF114
